Organisms with evidence: Mycolicibacterium rhodesiae JS60, Nocardioides sp. JS614
Source: MetaCyc

Reaction steps:
1. ethene + oxygen + NADH + H+ => ethylene oxide + H2O + NAD+ (EC 1.14.13.69)
   enzyme: ethene monooxygenase [Mycolicibacterium rhodesiae JS60], encoded by etnB (Q6XBI7) + etnA (Q6XBI8) + etnC (Q6XBI6); cofactors: FAD
   enzyme: ethene monooxygenase [Mycolicibacterium rhodesiae JS60], encoded by etnD
2. coenzyme M + ethylene oxide => 2-hydroxyethyl-CoM (EC 4.4.1.23)
   enzyme: ethene oxide:coenzyme M transferase [Mycolicibacterium rhodesiae JS60], encoded by etnE (Q6XBI9); cofactors: Zn2+
3. 2-hydroxyethyl-CoM + NAD+ => 2-oxoethyl-CoM + NADH + H+
   enzyme: 2-hydroxyethyl-CoM 2-dehydrogenase [Nocardioides sp. JS614], encoded by Noca_4822 (A1SC71)
4. chloroethene + oxygen + NADH + H+ => chlorooxirane + H2O + NAD+ (EC 1.14.13.69)
   enzyme: vinyl chloride monooxygenase [Mycolicibacterium rhodesiae JS60], encoded by etnB (Q6XBI7) + etnA (Q6XBI8) + etnC (Q6XBI6); cofactors: FAD
   enzyme: vinyl chloride monooxygenase [Mycolicibacterium rhodesiae JS60], encoded by etnD
5. coenzyme M + chlorooxirane => 2-chloro-2-hydroxyethyl-CoM (EC 4.4.1.23)
   enzyme: chlorooxirane:coenzyme M transferase [Mycolicibacterium rhodesiae JS60], encoded by etnE (Q6XBI9); cofactors: Zn2+
6. 2-chloro-2-hydroxyethyl-CoM => 2-oxoethyl-CoM + HCl (spontaneous)
7. 2-oxoethyl-CoM + H2O + NAD+ => 2-carboxyethyl-CoM + NADH + 2 H+
   enzyme: 2-hydroxyethyl-CoM 2-dehydrogenase [Nocardioides sp. JS614], encoded by Noca_4822 (A1SC71)
   follows step 3
8. 2-carboxyethyl-CoM + NADPH + CO2 => malonate + coenzyme M + NADP+ (EC 1.8.1.5)
   enzyme: 2-oxoethyl-CoM reductase (carboxylating) [Nocardioides sp. JS614], encoded by Noca_4827 (A1SC76)

Genes (7): etnB, etnA, etnC, etnD, etnE, Noca_4822, Noca_4827

Pathway name: ethene and chloroethene degradation

Identifier: PWY-7776
Synonyms: ethylene and chloroethylene degradation; vinyl chloride degradation
Pathway class: Alkene Degradation
Expected taxonomic range: Bacteria
